VPS18
Organism: Homo sapiens

Complexes listed under this subunit:
FTS-Vps18 complex: AKTIP, VPS18 [CORUM; PMID 18799622]
Hook1-Vps18 complex: VPS18, HOOK1 [CORUM; PMID 18799622]
HT_SC_Cluster56: VPS41, VPS8, VPS33A, VPS39, VPS33B, VPS16, VPS11, VPS18 [Compleat]
Class C Vps complex (hVPS11, hVPS18, rVPS33a ): VPS11, VPS18 [Compleat; PMID 11382755]
HOPS complex: VPS41, VPS33A, VPS39, VPS33B, VPS16, VPS11, VPS18 [Compleat; PMID 10944212]
CORVET complex: VPS8, TGFBRAP1, VPS33A, VPS33B, VPS16, VPS11, VPS18 [Compleat; PMID 17488625]
Class C Vps complex (VPS11, VPS18, VPS16): VPS16, VPS11, VPS18 [CORUM, Compleat; PMID 11382755]
HOPS complex: VPS41, HOOK3, VPS33A, HOOK2, VPS39, VPS33B, VPS16, VPS11, AKTIP, VIPAS39, VPS18, HOOK1 [Compleat; PMID 18799622, 19109425]
CORVET tethering complex: VPS8, TGFBRAP1, VPS33A, VPS16, VPS11, VPS18 [CORUM, ComplexPortal, SIGNOR; PMID 31092635, 14755292, 26463206, 29778605, 23351085]
HOPS tethering complex: VPS41, VPS33A, VPS39, VPS16, VPS11, VPS18 [CORUM, ComplexPortal, KEGG-MEDICUS, SIGNOR; PMID 24554770, 14755292, 26463206, 29778605, 23351085]